Mexiletine
Oryctolagus cuniculus, Comparative Toxicogenomics Database, MeSH D008801

Mexiletine results in decreased activity of protein:
- HCN4 (PMID 19498275)
